An enzyme class
Reactions measured:
- H2O + Plasminogen <-> Plasmin

EC 3.4.21.73, u-plasminogen activator (SABIO-RK enzyme)
Other names: urokinase; urinary plasminogen activator; cellular plasminogen activator; urokinase-type plasminogen activator; double-chain urokinase-type plasminogen activator; two-chain urokinase-type plasminogen activator; urokinase plasminogen activator; uPA; u-PA; abbokinase; urinary esterase A
Class: Hydrolases > Acting on peptide bonds (peptide hydrolases) > Serine endopeptidases